# sterol 4-C-methyltransferase
KEGG ortholog K28714
Symbol: STRM1
EC: 2.1.1.406

## Functional classification
- KEGG Orthology (KO) > Not Included in Pathway or Brite > Unclassified: metabolism > Enzymes with EC numbers
- Enzymes > 2. Transferases > 2.1  Transferring one-carbon groups > 2.1.1  Methyltransferases > 2.1.1.406  sterol 4-C-methyltransferase

## Genes in model organisms
- Caenorhabditis elegans (nematode): strm-1

## References
- Hannich JT et al. Methylation of the sterol nucleus by STRM-1 regulates dauer larva formation in Caenorhabditis elegans. Dev Cell 16:833-43 (2009) doi:10.1016/j.devcel.2009.04.012
- Zhou W et al. A nematode sterol C4alpha-methyltransferase catalyzes a new methylation reaction responsible for sterol diversity. J Lipid Res 61:192-204 (2020) doi:10.1194/jlr.RA119000317
